Comt mouse PMID:23169629
Organism: Mus musculus
Type: Gene Ontology causal activity model

Activities:
1. activity of Comt [PMID 23169629]
   is causally upstream of or within cognition [PMID 23169629]
2. activity of Comt [PMID 23169629]
   is causally upstream of or within response to amphetamine [PMID 23169629]

Gene products: Comt